Get1 (MGI:MGI:2136882)
GO-CAM causal activity model. Organism: Mus musculus.

Annotated activities:
- Get1 acts causally upstream of or within sensory perception of sound [mutant phenotype: PMID 27458190]
- Get1 acts causally upstream of or within otic vesicle development (occurs in cochlear inner hair cell) [mutant phenotype: PMID 27458190]
- Get1 acts causally upstream of or within post-translational protein targeting to endoplasmic reticulum membrane (occurs in cochlear inner hair cell; input Otof) [mutant phenotype: PMID 27458190]
- Get1 acts causally upstream of or within synapse organization (occurs in cochlear inner hair cell; input ribbon synapse) [mutant phenotype: PMID 27458190]
- Get1 has no recorded molecular function [no data found: GO_REF:0000015]
- Get1 acts causally upstream of or within startle response (occurs in auditory hair cell) [sequence orthology: PMID 27458190]
Other statements:
- Get1 (located in endoplasmic reticulum) [sequence orthology: PMID 27458190]